Type: protein
Organism: Severe acute respiratory syndrome coronavirus 2

Targets:
- 6 ([this protein], Severe acute respiratory syndrome coronavirus 2) down-regulates the activity of DDX58 (indirect). PMID 32529952
- 6 ([this protein], Severe acute respiratory syndrome coronavirus 2) down-regulates the activity of KPNA2 by binding. PMID 32979938

Regulator: 6
Identifier: P0DTC6
Protein name: ORF6 protein